Pathway: N-acetylneuraminate degradation
Organism: Vibrio cholerae serotype O1 (strain ATCC 39315 / El Tor Inaba N16961)

Class: Amino-sugar metabolism

Sub-pathway: D-fructose 6-phosphate from N-acetylneuraminate
Step 2 of 5: N-acetylmannosamine kinase, gene nanK (VC_1782), UniProt Q9KR61, EC 2.7.1.60
  an N-acyl-D-mannosamine + ATP = an N-acyl-D-mannosamine 6-phosphate + ADP + H(+) [RHEA:23832]
  Evidence for the pathway: by sequence model
Step 3 of 5: N-acetylmannosamine-6-phosphate 2-epimerase, gene nanE (VC_1781), UniProt Q9KR62, EC 5.1.3.9
  an N-acyl-D-mannosamine 6-phosphate => an N-acyl-D-glucosamine 6-phosphate [RHEA:23932] PMID:29969107
  aldehydo-N-acetyl-D-mannosamine 6-phosphate => N-acetyl-D-glucosamine 6-phosphate [RHEA:25257] PMID:29969107
  Evidence for the pathway: curator inference
Step 4 of 5: N-acetylglucosamine-6-phosphate deacetylase, gene nagA (VC_0994), UniProt O32445, EC 3.5.1.25
  N-acetyl-D-glucosamine 6-phosphate + H2O = D-glucosamine 6-phosphate + acetate [RHEA:22936]
  Cofactors: a divalent metal cation
  Evidence for the pathway: curator inference
Step 5 of 5: Glucosamine-6-phosphate deaminase, gene nagB (VC_A1025), UniProt Q9KKS5, EC 3.5.99.6
  alpha-D-glucosamine 6-phosphate + H2O = beta-D-fructose 6-phosphate + NH4(+) [RHEA:12172]
  Regulation: Allosterically activated by N-acetylglucosamine 6-phosphate (GlcNAc6P).
  Function: Catalyzes the reversible isomerization-deamination of glucosamine 6-phosphate (GlcN6P) to form fructose 6-phosphate (Fru6P) and ammonium ion.
  Evidence for the pathway: by sequence model
